PRODH (Homo sapiens): relations recorded in Recon X
These relations were computed from reaction records, so a cited paper may support only one of the underlying steps.

PRODH catalyses a step that follows the step catalysed by ACADL [PMID 1047780, 8973539, 9469587, 9819701, 10192398, 10407780 and 2 more]; ACADM [PMID 1047780, 8973539, 9469587, 9819701, 10192398, 10407780 and 1 more]; ACADSB [PMID 1047780, 8973539, 9469587, 9819701, 10192398, 10407780 and 1 more]; ACOX1 [PMID 1047780, 8973539, 10192398, 10407780, 11135616, 11356167]; ETFA [PMID 3170610, 7601336, 10192398]; ETFB [PMID 3170610, 7601336, 10192398]; SDHA [PMID 6945861, 10192398]; SDHB [PMID 6945861, 10192398]; SDHC [PMID 6945861, 10192398]; SDHD [PMID 6945861, 10192398].
PRODH catalyses a step that precedes the step catalysed by ALDH4A1 [PMID 8621661, 9700195, 10192398]; PYCR1 [PMID 1730675, 9514741, 10192398, 11280728, 15662599, 16600630 and 5 more].
PRODH controls consumption of FAD [PMID 10192398]; L-proline [PMID 10192398].
PRODH controls production of 1-pyrroline-5-carboxylate [PMID 10192398].